Polyvinyl Chloride
Homo sapiens, Comparative Toxicogenomics Database, MeSH D011143

Polyvinyl Chloride results in decreased expression of mRNA:
- ANGPT1 (PMID 12809767)
